Reaction: D-galactose (MNXM1108176) + GM2 (MNXM727117) = GM1 (MNXM727106) + H2O (WATER)
Not balanced or not checked.
Compounds:
- D-galactose (MNXM1108176; chebi:4139), C6H12O6, charge 0, SMILES OC[C@H]1OC(O)[C@H](O)[C@@H](O)[C@H]1O
- GM2 (MNXM727117; keggG:G00109)
- GM1 (MNXM727106; keggG:G00110)
- H2O (WATER; mnx:WATER), H2O, charge 0, SMILES [H]O[H]

The same reaction in each source database:
- KEGG: GM1 + H2O <=> GM2 + D-Galactose

Names: beta-galactosidase
EC numbers: 3.2.1.23 (beta-galactosidase)
Source identifiers: KEGG R06010
MetaNetX MNXR148853
